References for The Mechanical Nociceptor, Piezo (Piezo) Family (TC 1.A.75)

Alcaino, C., G. Farrugia, and A. Beyder. (2017). Mechanosensitive Piezo Channels in the Gastrointestinal Tract. Curr Top Membr 79: 219-244.
Andolfo, I., V. Monaco, F. Cozzolino, B.E. Rosato, R. Marra, V. Cerbone, V.M. Pinto, G.L. Forni, S. Unal, A. Iolascon, M. Monti, and R. Russo. (2023). Proteome alterations in erythrocytes with PIEZO1 gain-of-function mutations. Blood Adv. [Epub: Ahead of Print]
Baghdadi, M.B., R.M. Houtekamer, L. Perrin, A. Rao-Bhatia, M. Whelen, L. Decker, M. Bergert, C. Pérez-Gonzàlez, R. Bouras, G. Gropplero, A.K.H. Loe, A. Afkhami-Poostchi, X. Chen, X. Huang, S. Descroix, J.L. Wrana, A. Diz-Muñoz, M. Gloerich, A. Ayyaz, D. Matic Vignjevic, and T.H. Kim. (2024). PIEZO-dependent mechanosensing is essential for intestinal stem cell fate decision and maintenance. Science 386: eadj7615.
Bai, X., J. Bouffard, A. Lord, K. Brugman, P.W. Sternberg, E.J. Cram, and A. Golden. (2020). PIEZO channel coordinates multiple reproductive tissues to govern ovulation. Elife 9:.
Bautista, G.M., Y. Du, M.J. Matthews, A.M. Flores, N.R. Kushnir, N.K. Sweeney, N.P.N. Nguyen, E. Tokhtaeva, R.S. Solorzano-Vargas, M. Lewis, M. Stelzner, X. He, J.C.Y. Dunn, and M.G. Martin. (2025). Smooth muscle cell Piezo1 depletion results in impaired contractile properties in murine small bowel. Commun Biol 8: 448.
Beech, D.J. and A.C. Kalli. (2019). Force Sensing by Piezo Channels in Cardiovascular Health and Disease. Arterioscler Thromb. Vasc. Biol. 39: 2228-2239.
Carrisoza-Gaytan, R., S.M. Mutchler, F. Carattino, J. Soong, M.G. Dalghi, P. Wu, W. Wang, G. Apodaca, L.M. Satlin, and T.R. Kleyman. (2024). PIEZO1 is a distal nephron mechanosensor and is required for flow-induced K+ secretion. J Clin Invest 134:.
Chen, G., Y. Li, H. Zhang, and H. Xie. (2024). [Role of Piezo mechanosensitive ion channels in the osteoarticular system]. Zhongguo Xiu Fu Chong Jian Wai Ke Za Zhi 38: 240-248.
Chen, Y., Y. Su, and F. Wang. (2022). The Piezo1 ion channel in glaucoma: a new perspective on mechanical stress. Hum Cell. [Epub: Ahead of Print]
Coste, B., J. Mathur, M. Schmidt, T.J. Earley, S. Ranade, M.J. Petrus, A.E. Dubin, and A. Patapoutian. (2010). Piezo1 and Piezo2 are essential components of distinct mechanically activated cation channels. Science 330: 55-60.
Coste, B., S.E. Murthy, J. Mathur, M. Schmidt, Y. Mechioukhi, P. Delmas, and A. Patapoutian. (2015). Piezo1 ion channel pore properties are dictated by C-terminal region. Nat Commun 6: 7223.
de Meira Oliveira, P., A. Balan, N.H. Muto, M.C. Cervato, G.H.H. Fonseca, L.M. Suganuma, S. Gualandro, J.R.R. Pinho, N. Mohandas, P.A.A. Silveira, and R. Sitnik. (2020). Heterogeneous phenotype of Hereditary Xerocytosis in association with PIEZO1 variants. Blood Cells Mol Dis 82: 102413. [Epub: Ahead of Print]
De Vecchis, D., D.J. Beech, and A.C. Kalli. (2021). Molecular dynamics simulations of Piezo1 channel opening by increases in membrane tension. Biophys. J. [Epub: Ahead of Print]
Della Pietra, A., N. Mikhailov, and R. Giniatullin. (2023). FM1-43 Dye Memorizes Piezo1 Activation in the Trigeminal Nociceptive System Implicated in Migraine Pain. Int J Mol Sci 24:.
Fang, X., B. Liu, Q. Shao, X. Huang, J. Li, S. Luan, and K. He. (2021). AtPiezo Plays an Important Role in Root Cap Mechanotransduction. Int J Mol Sci 22:.
Feng, J., J. Luo, P. Yang, J. Du, B.S. Kim, and H. Hu. (2018). Piezo2 channel-Merkel cell signaling modulates the conversion of touch to itch. Science 360: 530-533.
Gabrielle, M., Y. Yudin, Y. Wang, X. Su, and T. Rohacs. (2024). Phosphatidic acid is an endogenous negative regulator of PIEZO2 channels and mechanical sensitivity. Nat Commun 15: 7020.
Ge J., Li W., Zhao Q., Li N., Chen M., Zhi P., Li R., Gao N., Xiao B. and Yang M. (2015). Architecture of the mammalian mechanosensitive Piezo1 channel. Nature. 527(7576):64-9.
George, A.J. and V.E. Abraira. (2023). Good vibrations. Science 381: 832-833.
Gnanasambandam, R., P.A. Gottlieb, and F. Sachs. (2017). The Kinetics and the Permeation Properties of Piezo Channels. Curr Top Membr 79: 275-307.
Gottlieb PA. and Sachs F. (2012). Piezo1: properties of a cation selective mechanical channel. Channels (Austin). 6(4):214-9.
Guo, J., L. Li, F. Chen, M. Fu, C. Cheng, M. Wang, J. Hu, L. Pei, and J. Sun. (2024). Forces Bless You: Mechanosensitive Piezo Channels in Gastrointestinal Physiology and Pathology. Biomolecules 14:.
He, D., X. Liu, W. Yang, T. Guan, and G. Wang. (2024). The role of mechanosensitive ion channel Piezo1 in knee osteoarthritis inflammation. Channels (Austin) 18: 2393088.
Huang, Y., H. Mo, J. Yang, L. Gao, T. Tao, Q. Shu, W. Guo, Y. Zhao, J. Lyu, Q. Wang, J. Guo, H. Zhai, L. Zhu, H. Chen, and G. Xu. (2024). Mechano-regulation of GLP-1 production by Piezo1 in intestinal L cells. Elife 13:.
Hughes, K., A. Shah, X. Bai, J. Adams, R. Bauer, J. Jackson, E. Harris, A. Ficca, P. Freebairn, S. Mohammed, E.M. Fernández, C. Bainbridge, M. Brocco, W. Stein, and A.G. Vidal-Gadea. (2022). Distinct mechanoreceptor pezo-1 isoforms modulate food intake in the nematode Caenorhabditis elegans. G3 (Bethesda) 12:.
Jetta, D., T. Shireen, and S.Z. Hua. (2023). Epithelial cells sense local stiffness via Piezo1 mediated cytoskeletal reorganization. Front Cell Dev Biol 11: 1198109.
Jiang, J., W. Guo, X. Chen, Q. He, Y. Wang, X. Zhu, L. Yan, J. Qiao, and B. Xiao. (2025). The fetal hydrops-associated single-residue mutation L322P disrupts mechanical but not chemical activation of the PIEZO1 ion channel. Proc. Natl. Acad. Sci. USA 122: e2503793122.
Jiang, W., J.S. Del Rosario, W. Botello-Smith, S. Zhao, Y.C. Lin, H. Zhang, J. Lacroix, T. Rohacs, and Y.L. Luo. (2021). Crowding-induced opening of the mechanosensitive Piezo1 channel in silico. Commun Biol 4: 84.
Jiang, Y., X. Yang, J. Jiang, and B. Xiao. (2021). Structural Designs and Mechanogating Mechanisms of the Mechanosensitive Piezo Channels. Trends. Biochem. Sci. [Epub: Ahead of Print]
Jin, C., S. Su, S. Yu, Y. Zhang, K. Chen, M. Xiang, and H. Ma. (2024). Essential Roles of PIEZO1 in Mammalian Cardiovascular System: From Development to Diseases. Cells 13:.
John, L., N.L. Ko, A. Gokin, N. Gokina, M. Mandalà, and G. Osol. (2018). The Piezo1 cation channel mediates uterine artery shear stress mechanotransduction and vasodilation during rat pregnancy. Am. J. Physiol. Heart Circ Physiol 315: H1019-H1026.
Kamajaya A., Kaiser JT., Lee J., Reid M. and Rees DC. (2014). The structure of a conserved piezo channel domain reveals a topologically distinct beta sandwich fold. Structure. 22(10):1520-7.
Kim SE., Coste B., Chadha A., Cook B. and Patapoutian A. (2012). The role of Drosophila Piezo in mechanical nociception. Nature. 483(7388):209-12.
Lacroix, J.J., W.M. Botello-Smith, and Y. Luo. (2018). Probing the gating mechanism of the mechanosensitive channel Piezo1 with the small molecule Yoda1. Nat Commun 9: 2029.
Lee, J.H., C. Perez-Flores, S. Park, H.J. Kim, Y. Chen, M. Kang, J. Kersigo, J. Choi, P. Thai, R. Woltz, G. Perkins, C.R. Sihn, B. Fritzsch, P. Trinh, X.D. Zhang, N. Chiamvimonvat, D. Perez-Flores, P. Sirish, Y. Dong, I. Pessah, F. Wei, R. Dixon, B. Sokolowski, and E. Yamoah. (2023). The Piezo channel is central to the mechano-sensitive channel complex in the mammalian inner ear. Res Sq.
Leng, S., X. Zhang, R. Zhao, N. Jiang, X. Liu, X. Li, Q. Feng, Z. Sheng, S. Wang, J. Peng, and X. Hu. (2025). Mechanical activation of adipose tissue macrophages mediated by Piezo1 protects against diet-induced obesity by regulating sympathetic activity. Metabolism 168: 156262.
Li, W., N. Gao, and M. Yang. (2017). The Structural Basis for Sensing by the Piezo1 Protein. Curr Top Membr 79: 135-158.
Li, Y., L. Li, B. Li, W. Liao, T. Liu, F. Shen, and L. Hong. (2023). Mechanical stretching induces fibroblasts apoptosis through activating Piezo1 and then destroying actin cytoskeleton. Int J Med Sci 20: 771-780.
Liang, X. and J. Howard. (2018). Structural Biology: Piezo Senses Tension through Curvature. Curr. Biol. 28: R357-R359.
Liu, M., Y. Li, J. Zhong, L. Xia, and N. Dou. (2021). The effect of IL-6/Piezo2 on the trigeminal neuropathic pain. Aging (Albany NY) 13:. [Epub: Ahead of Print]
Liu, X., Y. Jia, Z. Wang, Z. Zhang, and W. Fu. (2022). A pan-cancer analysis reveals the genetic alterations and immunotherapy of Piezo2 in human cancer. Front Genet 13: 918977.
Ma, N., L. Huang, Q. Zhou, X. Zhang, Q. Luo, and G. Song. (2025). Mechanical stretch promotes the migration of mesenchymal stem cells via Piezo1/F-actin/YAP axis. Exp Cell Res 446: 114461.
Ma, Y., Y. Zhao, Z. Cai, and X. Hao. (2019). Mutations in PIEZO2 contribute to Gordon syndrome, Marden-Walker syndrome and distal arthrogryposis: A bioinformatics analysis of mechanisms. Exp Ther Med 17: 3518-3524.
Mao, C., W. Yu, G. Li, Z. Xu, Y. Gong, M. Jin, and E. Lu. (2024). Effects of immediate loading directionality on the mechanical sensing protein PIEZO1 expression and early-stage healing process of peri-implant bone. Biomed Eng Online 23: 36.
Mazal, H., F.F. Wieser, D. Bollschweiler, A. Schambony, and V. Sandoghdar. (2025). Cryo-light microscopy with angstrom precision deciphers structural conformations of PIEZO1 in its native state. Sci Adv 11: eadw4402.
McHugh, B.J., A. Murdoch, C. Haslett, and T. Sethi. (2012). Loss of the integrin-activating transmembrane protein Fam38A (Piezo1) promotes a switch to a reduced integrin-dependent mode of cell migration. PLoS One 7: e40346.
Mikesell, A.R., E. Isaeva, M.L. Schulte, A.D. Menzel, A. Sriram, M.M. Prahl, S.M. Shin, K.E. Sadler, H. Yu, and C.L. Stucky. (2024). Increased keratinocyte activity and PIEZO1 signaling contribute to paclitaxel-induced mechanical hypersensitivity. Sci Transl Med 16: eadn5629.
Mulhall, E.M., A. Gharpure, R.M. Lee, A.E. Dubin, J.S. Aaron, K.L. Marshall, K.R. Spencer, M.A. Reiche, S.C. Henderson, T.L. Chew, and A. Patapoutian. (2023). Direct observation of the conformational states of PIEZO1. Nature 620: 1117-1125.
Niu, W., X. Liu, B. Deng, T. Hong, C. Wang, Y. Yan, J. Liu, Y. Jiang, and J. Li. (2025). Piezo1 deletion mitigates diabetic cardiomyopathy by maintaining mitochondrial dynamics via ERK/Drp1 pathway. Cardiovasc Diabetol 24: 127.
Ozkan, A.D., T.D. Wijerathne, T. Gettas, and J.J. Lacroix. (2023). Force-induced motions of the PIEZO1 blade probed with fluorimetry. Cell Rep 42: 112837. [Epub: Ahead of Print]
Peralta, F.A., M. Balcon, A. Martz, D. Biljali, F. Cevoli, B. Arnould, A. Taly, T. Chataigneau, and T. Grutter. (2023). Optical control of PIEZO1 channels. Nat Commun 14: 1269.
Pourteymour, S., J. Fan, R.K. Majhi, S. Guo, X. Sun, Z. Huang, Y. Liu, H. Winter, A. Bäcklund, N.T. Skenteris, E. Chernogubova, O. Werngren, Z. Li, J. Skogsberg, Y. Li, L. Matic, U. Hedin, L. Maegdefessel, E. Ehrenborg, Y. Tian, and H. Jin. (2024). PIEZO1 targeting in macrophages boosts phagocytic activity and foam cell apoptosis in atherosclerosis. Cell Mol Life Sci 81: 331.
Prole, D.L. and C.W. Taylor. (2013). Identification and analysis of putative homologues of mechanosensitive channels in pathogenic protozoa. PLoS One 8: e66068.
Radin, I., R.A. Richardson, J.H. Coomey, E.R. Weiner, C.S. Bascom, T. Li, M. Bezanilla, and E.S. Haswell. (2021). Plant PIEZO homologs modulate vacuole morphology during tip growth. Science 373: 586-590.
Ranade, S.S., S.H. Woo, A.E. Dubin, R.A. Moshourab, C. Wetzel, M. Petrus, J. Mathur, V. Bégay, B. Coste, J. Mainquist, A.J. Wilson, A.G. Francisco, K. Reddy, Z. Qiu, J.N. Wood, G.R. Lewin, and A. Patapoutian. (2014). Piezo2 is the major transducer of mechanical forces for touch sensation in mice. Nature 516: 121-125.
Saotome, K., S.E. Murthy, J.M. Kefauver, T. Whitwam, A. Patapoutian, and A.B. Ward. (2017). Structure of the mechanically activated ion channel Piezo1. Nature. [Epub: Ahead of Print]
Savadipour, A., R.J. Nims, N. Rashidi, J.M. Garcia-Castorena, R. Tang, G.K. Marushack, S.J. Oswald, W.B. Liedtke, and F. Guilak. (2023). Membrane stretch as the mechanism of activation of PIEZO1 ion channels in chondrocytes. Proc. Natl. Acad. Sci. USA 120: e2221958120.
Shah, V., S. Patel, and J. Shah. (2021). Emerging Role of Piezo Ion Channels in Cardiovascular Development. Dev Dyn. [Epub: Ahead of Print]
Shi, Z., Z.T. Graber, T. Baumgart, H.A. Stone, and A.E. Cohen. (2018). Cell Membranes Resist Flow. Cell 175: 1769-1779.e13.
Sonkodi, B. (2022). Delayed Onset Muscle Soreness and Critical Neural Microdamage-Derived Neuroinflammation. Biomolecules 12:.
Sonkodi, B. (2025). Acquired Piezo2 Channelopathy is One Principal Gateway to Pathophysiology. Front Biosci (Landmark Ed) 30: 33389.
Vaisey, G., P. Banerjee, A.J. North, C.A. Haselwandter, and R. MacKinnon. (2022). Piezo1 as a force-through-membrane sensor in red blood cells. Elife 11:.
Verkest, C., I. Schaefer, T.A. Nees, N. Wang, J.M. Jegelka, F.J. Taberner, and S.G. Lechner. (2022). Intrinsically disordered intracellular domains control key features of the mechanically-gated ion channel PIEZO2. Nat Commun 13: 1365.
Wang, C., S. Luo, Y. Yan, J. Li, W. Niu, T. Hong, K. Hao, X. Sun, J. Liu, R. An, and J. Li. (2025). Endothelial Piezo1 stimulates angiogenesis to offer protection against intestinal ischemia-reperfusion injury in mice. Mol Med 31: 147.
Wang, J., J. Jiang, X. Yang, G. Zhou, L. Wang, and B. Xiao. (2022). Tethering Piezo channels to the actin cytoskeleton for mechanogating via the cadherin-β-catenin mechanotransduction complex. Cell Rep 38: 110342.
Wang, J.Y., B.H. Li, C.Y. Liu, Q.H. Wang, J. Wang, M.J. Guo, and X.J. Jiang. (2025). Piezo1 in heart failure: A new perspective from cytomechanical sensing to diverse cellular pathways. Mol Biol Rep 52: 862.
Wang, L., H. Zhou, M. Zhang, W. Liu, T. Deng, Q. Zhao, Y. Li, J. Lei, X. Li, and B. Xiao. (2019). Structure and mechanogating of the mammalian tactile channel PIEZO2. Nature. [Epub: Ahead of Print]
Wang, Y., S. Chi, H. Guo, G. Li, L. Wang, Q. Zhao, Y. Rao, L. Zu, W. He, and B. Xiao. (2018). A lever-like transduction pathway for long-distance chemical- and mechano-gating of the mechanosensitive Piezo1 channel. Nat Commun 9: 1300.
West, A.K. and E.R. Schneider. (2024). A novel suppressor of Piezo2 in rodent nociceptors. Trends Neurosci 47: 478-479.
Xie, Z., J. Feng, T.J. Hibberd, B.N. Chen, Y. Zhao, K. Zang, X. Hu, X. Yang, L. Chen, S.J. Brookes, N.J. Spencer, and H. Hu. (2023). Piezo2 channels expressed by colon-innervating TRPV1-lineage neurons mediate visceral mechanical hypersensitivity. Neuron. 111: 526-538.e4.
Xu, L., T. Li, Y. Cao, Y. He, Z. Shao, S. Liu, B. Wang, A. Su, H. Tian, Y. Li, G. Liang, C. Wang, J. Shyy, Y. Xiong, F. Chen, J.X. Yuan, J. Liu, B. Zhou, N. Wettschureck, S. Offermanns, Y. Yan, Z. Yuan, and S. Wang. (2025). PIEZO1 mediates periostin+ myofibroblast activation and pulmonary fibrosis in mice. J Clin Invest 135:.
Yaganoglu, S., K. Kalyviotis, C. Vagena-Pantoula, D. Jülich, B.M. Gaub, M. Welling, T. Lopes, D. Lachowski, S.S. Tang, A.D.R. Hernandez, V. Salem, D.J. Müller, S.A. Holley, J. Vermot, J. Shi, N. Helassa, K. Török, and P. Pantazis. (2023). Highly specific and non-invasive imaging of Piezo1-dependent activity across scales using GenEPi. Nat Commun 14: 4352.
Yang, J., C. Xu, X. Xie, J. Wang, and P. Shi. (2025). Roles of Piezo1 in chronic inflammatory diseases and prospects for drug treatment (Review). Mol Med Rep 32:.
Yang, J., J. Zhong, Z. Fu, D. He, J. Zhang, and J. Yuan. (2025). Piezo1 Enhances Macrophage Phagocytosis and Pyrin Activation to Ameliorate Fungal Keratitis. Invest Ophthalmol Vis Sci 66: 33.
Yang, Y., D. Wang, C. Zhang, W. Yang, C. Li, Z. Gao, K. Pei, and Y. Li. (2021). Piezo1 mediates endothelial atherogenic inflammatory responses via regulation of YAP/TAZ activation. Hum Cell. [Epub: Ahead of Print]
Yarishkin, O., T.T.T. Phuong, J.M. Baumann, M.L. De Ieso, F. Vazquez-Chona, C.N. Rudzitis, C. Sundberg, M. Lakk, W.D. Stamer, and D. Križaj. (2020). Piezo1 channels mediate trabecular meshwork mechanotransduction and promote aqueous fluid outflow. J. Physiol. [Epub: Ahead of Print]
Yin, Q., G. Zang, N. Li, C. Sun, and R. Du. (2022). Agonist-induced Piezo1 activation promote mitochondrial-dependent apoptosis in vascular smooth muscle cells. BMC Cardiovasc Disord 22: 287.
Zhang, T., C. Bi, Y. Li, L. Zhao, Y. Cui, K. Ouyang, and B. Xiao. (2024). Phosphorylation of Piezo1 at a single residue, serine-1612, regulates its mechanosensitivity and in vivo mechanotransduction function. Neuron. 112: 3618-3633.e6.
Zhang, Y.C., M. Yang, C.D. Lu, Q.Y. Li, J.N. Shi, and J. Shi. (2024). PIEZO2 expression is an independent biomarker prognostic for gastric cancer and represents a potential therapeutic target. Sci Rep 14: 1206.
Zhang, Z., X. Tong, S.Y. Liu, L.X. Chai, F.F. Zhu, X.P. Zhang, J.Z. Zou, and X.B. Wang. (2019). Genetic analysis of a Piezo-like protein suppressing systemic movement of plant viruses in Arabidopsis thaliana. Sci Rep 9: 3187.
Zhao, Q., H. Zhou, S. Chi, Y. Wang, J. Wang, J. Geng, K. Wu, W. Liu, T. Zhang, M.Q. Dong, J. Wang, X. Li, and B. Xiao. (2018). Structure and mechanogating mechanism of the Piezo1 channel. Nature 554: 487-492.
Zhou, Z., X. Ma, Y. Lin, D. Cheng, N. Bavi, G.A. Secker, J.V. Li, V. Janbandhu, D.L. Sutton, H.S. Scott, M. Yao, R.P. Harvey, N.L. Harvey, B. Corry, Y. Zhang, and C.D. Cox. (2023). MyoD-family inhibitor proteins act as auxiliary subunits of Piezo channels. Science 381: 799-804.